# Carcinoembryonic antigen-related cell adhesion molecule 1 (gene CEACAM1, UniProt P16573, HMDBP12670); also called ATP-dependent taurocolate-carrier protein, Cell-CAM 105, Ecto-ATPase, GP110, pp120, C-CAM 105

Organism: Rattus norvegicus
Specific function: Cell adhesion protein that mediates homophilic cell adhesion in a calcium-independent manner (PubMed:8454589, PubMed:2373740). Plays a role as coinhibitory receptor in immune response, insulin action and functions also as an activator during angiogenesis (PubMed:11850617). Its coinhibitory receptor function is phosphorylation- and PTPN6 -dependent, which in turn, suppress signal transduction of associated receptors by dephosphorylation of their downstream effectors (By similarity). Plays a role in immune response, of T-cells, natural killer (NK) and neutrophils (By similarity). Upon TCR/CD3 complex stimulation, inhibits TCR-mediated cytotoxicity by blocking granule exocytosis by mediating homophilic binding to adjacent cells, allowing interaction with and phosphorylation by LCK and interaction with the TCR/CD3 complex which recruits PTPN6 resulting in dephosphorylation of CD247 and ZAP70 (By similarity). Also inhibits T-cell proliferation and cytokine production through inhibition of JNK cascade and plays a crucial role in regulating autoimmunity and anti-tumor immunity by inhibiting T-cell through its interaction with HAVCR2 (By similarity). Upon natural killer (NK) cells activation, inhibit KLRK1-mediated cytolysis of CEACAM1-bearing tumor cells by trans-homophilic interactions with CEACAM1 on the target cell and lead to cis-interaction between CEACAM1 and KLRK1, allowing PTPN6 recruitment and then VAV1 dephosphorylation (By similarity). Upon neutrophils activation negatively regulates IL1B production by recruiting PTPN6 to a SYK-TLR4-CEACAM1 complex, that dephosphorylates SYK, reducing the production of reactive oxygen species (ROS) and lysosome disruption, which in turn, reduces the activity of the inflammasome (By similarity). Downregulates neutrophil production by acting as a coinhibitory receptor for CSF3R by downregulating the CSF3R-STAT3 pathway through recruitment of PTPN6 that dephosphorylates CSF3R (By similarity). Also regulates insulin action by promoting INS clearance and regulating lipogenesis in liver through regulating insulin signaling (PubMed:11850617). Upon INS stimulation, undergoes phosphorylation by INSR leading to INS clearance by increasing receptor-mediated insulin endocytosis (PubMed:7592607, PubMed:9712832). This inernalization promotes interaction with FASN leading to receptor-mediated insulin degradation and to reduction of FASN activity leading to negative regulation of fatty acid synthesis (PubMed:7592607, PubMed:16054098). INSR-mediated phosphorylation also provokes a down-regulation of cell proliferation through SHC1 interaction resulting in decrease coupling of SHC1 to the MAPK3/ERK1-MAPK1/ERK2 and phosphatidylinositol 3-kinase pathways (PubMed:11694516). Functions as activator in angiogenesis by promoting blood vessel remodeling through endothelial cell differentiation and migration and in arteriogenesis by increasing the number of collateral arteries and collateral vessel calibers after ischemia (By similarity). Also regulates vascular permeability through the VEGFR2 signaling pathway resulting in control of nitric oxide production (By similarity). Downregulates cell growth in response to EGF through its interaction with SHC1 that mediates interaction with EGFR resulting in decrease coupling of SHC1 to the MAPK3/ERK1-MAPK1/ERK2 pathway (PubMed:15467833). Negatively regulates platelet aggregation by decreasing platelet adhesion on type I collagen through the GPVI-FcRgamma complex (By similarity). Inhibits cell migration and cell scattering through interaction with FLNA; interfers with the interaction of FLNA with RALA (By similarity). Mediates bile acid transport activity in a phosphorylation dependent manner (PubMed:7518458). Negatively regulates osteoclastogenesis (By similarity).Cell adhesion proteins that mediates homophilic cell adhesion in a calcium-independent manner (PubMed:8536699, PubMed:7774714). Promotes populations of T-cells regulating IgA production and secretion associated with control of the commensal microbiota and resistance to enteropathogens (By similarity).
Domains: ig (PF00047), V-set (PF07686), Ig_2 (PF13895)

## Associated metabolites
Bile acid

## Gene Ontology
Biological process: regulation of cell growth; cellular response to insulin stimulus; negative regulation of fatty acid biosynthetic process; viral entry into host cell; cell adhesion; Peyer's patch development; positive regulation of T cell proliferation; bile acid and bile salt transport; blood vessel development; signal transduction; calcium-dependent cell-cell adhesion; negative regulation of bone resorption; regulation of cell migration; negative regulation of JNK cascade; positive regulation of JNK cascade; negative regulation of T cell receptor signaling pathway; regulation of phosphatidylinositol 3-kinase cascade; common myeloid progenitor cell proliferation; positive regulation of vasculogenesis; negative regulation of interleukin-2 production; negative regulation of vascular permeability; negative regulation of T cell proliferation; positive regulation of MAP kinase activity; negative regulation of T cell mediated cytotoxicity; negative regulation of protein kinase activity; regulation of ERK1 and ERK2 cascade; homophilic cell adhesion; negative regulation of osteoclast differentiation; calcium-independent cell-cell adhesion via plasma membrane cell-adhesion molecules; cell-cell adhesion via plasma-membrane adhesion molecules; cell-cell junction organization; granulocyte colony-stimulating factor signaling pathway; insulin catabolic process; insulin receptor internalization; negative regulation by host of viral genome replication; negative regulation by host of viral process; negative regulation of cytokine production; negative regulation of cytotoxic T cell degranulation; negative regulation of granulocyte differentiation; negative regulation of hepatocyte proliferation; negative regulation of interleukin-1 production; negative regulation of lipid biosynthetic process; negative regulation of natural killer cell mediated cytotoxicity directed against tumor cell target; negative regulation of platelet aggregation; positive regulation by host of viral process; positive regulation of activation-induced cell death of T cells; positive regulation of calcineurin-NFAT signaling cascade; positive regulation of CD4-positive, alpha-beta T cell activation; positive regulation of CD4-positive, alpha-beta T cell proliferation; positive regulation of CD8-positive, alpha-beta T cell activation; positive regulation of homophilic cell adhesion; positive regulation of immunoglobulin production; regulation of blood vessel remodeling; regulation of endothelial cell differentiation; regulation of endothelial cell migration; regulation of epidermal growth factor receptor signaling pathway; regulation of homophilic cell adhesion; regulation of sprouting angiogenesis; wound healing, spreading of cells
Cellular component: integral to membrane; plasma membrane; extracellular space; membrane; integral to plasma membrane; cell surface; cell junction; apical plasma membrane; external side of plasma membrane; microvillus membrane; brush border membrane; transport vesicle; cell-cell junction; adherens junction; lateral plasma membrane; basal plasma membrane; ciliary membrane
Molecular function: protein homodimerization activity; identical protein binding; viral receptor activity; calmodulin binding; protein kinase binding; bile acid transmembrane transporter activity; actin binding; protein dimerization activity; kinase binding; Toll-like receptor binding; filamin binding; granulocyte colony-stimulating factor receptor binding; protein phosphatase binding; protein tyrosine kinase binding; virion binding

## References
PMID 15489334, PMID 15057822, PMID 2527235, PMID 1637321, PMID 8240240, PMID 8504806, PMID 8536699, PMID 2141577, PMID 8513803, PMID 2373740, PMID 1831973, PMID 8454589, PMID 8380406, PMID 7518458, PMID 7626603, PMID 7592607, PMID 7774714, PMID 9003371, PMID 8831574, PMID 8576129, PMID 9712832, PMID 11501563, PMID 11694516, PMID 11994468, PMID 11850617, PMID 15467833, PMID 16054098, PMID 19948503